A compound

[Properties]
  Formula: C3H4O4
  Exact mass: 104.0110
  Mol weight: 104.06

[Reactions]
  Acetyl-CoA + this compound <=> Acetate + Malonyl-CoA (R00743, EC 2.8.3.3)
  3-Oxopropanoate + NAD+ + H2O <=> this compound + NADH + H+ (R01604, EC 1.2.1.15)
  3-Oxopropanoate + NADP+ + H2O <=> this compound + NADPH + H+ (R01607, EC 1.2.1.15)
  3-Oxo-3-ureidopropanoate + H2O <=> this compound + Urea (R07629, EC 3.5.1.95)
  Acetyl-[acyl-carrier protein] + this compound <=> Malonyl-[acyl-carrier protein] + Acetate (R08944, EC 2.3.1.187)
  this compound <=> Acetate + CO2 (R09483, EC 4.1.1.88)
  ATP + this compound + CoA <=> AMP + Diphosphate + Malonyl-CoA (R12300, EC 6.2.1.76, 6.2.1.-)

[Pathways]
  Fatty acid biosynthesis (map00061)
  Pyrimidine metabolism (map00240)
  beta-Alanine metabolism (map00410)
  Metabolic pathways (map01100)
  Fatty acid metabolism (map01212)

[Classification]
  Compounds with biological roles > Organic acids > Carboxylic acids > Dicarboxylic acids
  Lipids > FA  Fatty acyls > FA01 Fatty Acids and Conjugates > FA0117 Dicarboxylic acids

This compound is Malonate.
KEGG compound C00383
Also called: Malonic acid; Propanedioic acid

[Cross-references]
  CAS: 141-82-2
  PubChem: 3673
  LIPIDMAPS: LMFA01170041
  KNApSAcK: C00001193
  PDB-CCD: MLA[PDBj] MLI[PDBj]
  NIKKAJI: J2.541K
